Pathway figure: Major pathways involved in mucus hypersecretion
Paper: Epigenetics of Mucus Hypersecretion in Chronic Respiratory Diseases. Tara V. Saco, et al. Am J Respir Cell Mol Biol. 2018 Mar;58(3):299-309. PMC5854956, Figure 1

Caption: Major pathways involved in mucus hypersecretion. Cigarette smoke is believed to constitutively upregulate acute-phase reactants and stimulate the adaptive immune response that leads to production of IL-13. Allergic inflammation also stimulates the adaptive immune response to increase production of IL-13. IL-13 upregulation of MUC5AC production is mediated by hypoxia-inducible factor-1 (HIF-1). Cigarette smoke also actives the epidermal growth factor receptor (EGFR) pathway, which then acts through the Janus kinase/signal transducer and activator of transcription (JAK/STAT) pathway to induce HIF-1–mediated upregulation of MUC5AC. Downregulation of forkhead box A2 (FOXA2) and hypersecretion of IL-13 contribute to STAT6-mediated production of HIF-1, which in turn stimulates MUC5AC production. LPS and pyocyanin (PCN) act through their respective Toll-like receptors (TLRs) to induce production of NF-κB and activator protein-1 (AP-1), which upregulate MUC5AC. Although the processes regulating MUC5B production are not well understood, IL-6, IL-17, and STAT6-STAT3 are believed to be involved.
